BMP3: innate immunity interactions
Curated in InnateDB. Organism: Homo sapiens.

BMP3 interacts with Acvr2a (physical association). surface plasmon resonance, PMID 17924656
BMP3 interacts with Acvr2b (physical association). surface plasmon resonance, PMID 17924656